Caption: The biosynthesis of abscisic acid (ABA) in higher plants occurs via an indirect pathway (marked with solid, black arrows) and is initiated from the cleavage of β-carotene (C40). Initial steps in ABA biosynthesis occur in plastids, while final reactions take place in cytosol. In a direct pathway (marked with dashed, black arrow), which occurs in some fungi, ABA synthesis starts with the β-carotene precursor farnesyl diphosphate (C15). ZEP, zeaxanthin epoxidase; NSY, neoxanthin synthase; I?, unknown isomerase; NCED, 9-cis-epoxycarotenoid dioxygenase; SDR, short-chain alcohol dehydrogenase/reductase; AAO, abscisic aldehyde oxidase.
Paper: Abscisic Acid—Enemy or Savior in the Response of Cereals to Abiotic and Biotic Stresses?. Marta Gietler, et al. Int J Mol Sci. 2020 Jul;21(13):4607. PMC7369871, F1
Pathway figure: Biosynthesis of abscisic acid (ABA) in higher plants occurs via an indirect pathway (marked with solid, black arrows) and is initiated from the cleavage of Beta-carotene (C40)
